harmalol
Homo sapiens, Comparative Toxicogenomics Database, MeSH C007904

Harmalol results in increased expression of mRNA:
- CASP3, TP53 (PMID 27590872)

Harmalol results in increased activity of protein:
- CASP3 (PMID 27590872)

Harmalol results in decreased activity of protein:
- CYP1A1 (PMID 22037238)

Harmalol results in decreased stability of protein:
- CYP1A1 (PMID 22037238)

Harmalol results in increased expression of protein:
- TP53 (PMID 27590872)

Interactions in context:
- benzyloxycarbonylleucyl-leucyl-leucine aldehyde inhibits the reaction [[Cycloheximide co-treated with harmalol] results in decreased expression of CYP1A1 protein] (PMID 22037238)
- [Cycloheximide co-treated with harmalol] results in decreased expression of CYP1A1 protein (PMID 22037238)
- harmalol inhibits the reaction [Benzo(a)pyrene results in increased activity of CYP1A1 protein] (PMID 22037238)
- harmalol inhibits the reaction [Tetrachlorodibenzodioxin results in increased expression of and results in increased activity of CYP1A1 protein] (PMID 22037238)
- harmalol inhibits the reaction [Tetrachlorodibenzodioxin results in increased expression of CYP1A1 mRNA] (PMID 22037238)

Effects on cell and tissue processes:
- harmalol results in increased apoptotic DNA fragmentation, in Hep G2 Cells (PMID 27590872)
- harmalol results in increased apoptotic process, in Hep G2 Cells (PMID 27590872)
- harmalol results in decreased cell population proliferation, in Hep G2 Cells (PMID 27590872)
- harmalol results in decreased cell population proliferation, in HeLa Cells (PMID 27590872)
- harmalol results in decreased cell population proliferation, in Breast, Cell Line, Tumor (PMID 27590872)
- harmalol results in decreased cell population proliferation, in Lung, Cell Line, Tumor (PMID 27590872)
- harmalol results in increased negative regulation of mitotic cell cycle, in Hep G2 Cells (PMID 27590872)
- Acetylcysteine inhibits the reaction [harmalol results in increased reactive oxygen species biosynthetic process], in Hep G2 Cells (PMID 27590872)
- harmalol results in increased reactive oxygen species biosynthetic process, in Hep G2 Cells (PMID 27590872)
- harmalol affects regulation of mitochondrial membrane potential, in Hep G2 Cells (PMID 27590872)
